Biosynthesis of chejuenolide A, chejuenolide B in Hahella chejuensis

Organism: Hahella chejuensis (NCBI taxon 158327)
Biosynthetic class: PKS
Locus: HE664023.1, positions 1-51429
Annotation: completeness unknown, quality questionable.

Compounds
chejuenolide A: C23H33NO4, 387.2410 Da; SMILES C[C@@H]1[C@@H](NC(C)=O)\C=C(/C)\C=C\[C@H](O)C\C=C(/C)\C=C\[C@@H](O)C\C=C(C)\C1=O; database ids npatlas:NPA015931
chejuenolide B: C23H33NO4, 387.2410 Da; SMILES C[C@H]1[C@@H](NC(C)=O)\C=C(/C)\C=C\[C@H](O)C\C=C(/C)\C=C\[C@@H](O)C\C=C(C)\C1=O; database ids npatlas:NPA019189

Genes, in cluster order
CCG06104.1 (254 aa, - strand): putative amino acid ABC transporter, periplasmic protein
CCG06105.1 (251 aa, - strand): putative amino acid ABC transporter, periplasmic protein. predicted role: biosynthetic, additional
CCG06106.1 (1289 aa, - strand): putative transmembrane protein
CCG06107.1 (431 aa, - strand): putative major facilitator superfamily permease. predicted role: transport
CCG06108.1 (1066 aa, - strand): type I polyketide synthase. predicted role: biosynthetic; domain order PP-binding - PKS_KS(Trans-AT-KS) - PP-binding
CCG06109.1 (2345 aa, - strand): type I polyketide synthase. predicted role: biosynthetic; domain order PKS_KR - ACP - PKS_KS(Trans-AT-KS) - PKS_KR - PP-binding - PKS_KS(Trans-AT-KS) - PKS_DHt
CCG06110.1 (184 aa, - strand): putative isochorismatase
CCG06111.1 (472 aa, - strand): amine oxidase
CCG06112.1 (293 aa, - strand): type I polyketide synthase. predicted role: biosynthetic; domain order PKS_AT
CCG06113.1 (1911 aa, - strand): type I polyketide synthase. predicted role: biosynthetic; domain order PKS_KR - cMT - ACP - PKS_PP - PKS_KS(Trans-AT-KS)
CCG06114.1 (285 aa, - strand): type I polyketide synthase. domain order PKS_DH2
CCG06115.1 (1680 aa, - strand): hybrid NRPS/PKS. predicted role: biosynthetic; domain order AMP-binding - PP-binding - PKS_KS(Trans-AT-KS) - Trans-AT_docking
CCG06116.1 (254 aa, + strand): putative transcriptional regulator
CCG06117.1 (209 aa, - strand): putative haloacid dehalogenase
CCG06118.1 (147 aa, - strand): hypothetical protein
CCG06119.1 (158 aa, - strand): hypothetical protein
CCG06120.1 (126 aa, - strand): hypothetical protein
CCG06121.1 (538 aa, + strand): putative oligopeptide ABC transporter, periplasmic protein. predicted role: transport
CCG06122.1 (306 aa, + strand): putative dipeptide/oligopeptide/nickel ABC transporter, permease. predicted role: transport
CCG06123.1 (277 aa, + strand): putative dipeptide/oligopeptide/nickel ABC transporter, permease. predicted role: transport
CCG06124.1 (321 aa, + strand): putative dipeptide/oligopeptide/nickel ABC transporter, ATPase. predicted role: transport
CCG06125.1 (331 aa, + strand): putative oligopeptide ABC transporter, ATPase. predicted role: transport
CCG06126.1 (595 aa, + strand): putative aminopeptidase. predicted role: biosynthetic, additional
CCG06127.1 (183 aa, - strand): putative NADPH-quinone reductase
CCG06128.1 (297 aa, + strand): putative transcriptional regulater. predicted role: regulatory
CCG06129.1 (359 aa, + strand): hypothetical protein

References: PMID 29483632